Hexocyclium
Type: chemical
Organism: Homo sapiens
Identifier: CHEBI:5707

Targets:
1. Hexocyclium (chemical) down-regulates the activity of CHRM2 by chemical inhibition. PMID 2704370
2. Hexocyclium (chemical) down-regulates the activity of CHRM3 by chemical inhibition. PMID 2704370
3. Hexocyclium (chemical) down-regulates the activity of CHRM4 by chemical inhibition. PMID 2704370
4. Hexocyclium (chemical) down-regulates the activity of CHRM5 by chemical inhibition. PMID 2704370